Fanconi anemia group J protein (gene BRIP1, UniProt Q9BX63, HMDBP11734, locus 17q22.2); also called Protein FACJ, ATP-dependent RNA helicase BRIP1, BRCA1-associated C-terminal helicase 1, BRCA1-interacting protein C-terminal helicase 1, BRCA1-interacting protein 1

Organism: Homo sapiens
EC: 5.6.2.3
Specific function: DNA-dependent ATPase and 5' to 3' DNA helicase required for the maintenance of chromosomal stability. Acts late in the Fanconi anemia pathway, after FANCD2 ubiquitination. Involved in the repair of DNA double-strand breaks by homologous recombination in a manner that depends on its association with BRCA1.

Associated metabolites:
Adenosine triphosphate; Water; ADP; Phosphate

Pathways:
Fanconi anemia pathway (map03460)

Gene Ontology:
Biological process: DNA damage checkpoint; regulation of transcription from RNA polymerase II promoter; double-strand break repair
Cellular component: cytoplasm; nuclear membrane
Molecular function: metal ion binding; ATP binding; 4 iron, 4 sulfur cluster binding; DNA binding; ATP-dependent DNA helicase activity